The diverse signaling cascades implicated in colorectal carcinogenesis
Signaling pathways involved in colorectal cancer: pathogenesis and targeted therapy. Qing Li, et al. Signal Transduct Target Ther. 2024;9(NA). PMC11456611, F2

Schematic overview of the diverse signaling cascades implicated in colorectal carcinogenesis. This panel showcases various pathways, including the Wnt, IGF2, ErbB, TGF-β, Notch, Hedgehog, and TNFα pathways. It details how extracellular signals are transmitted through receptors and intracellular molecules to the nucleus, emphasizing the complexity and interconnectedness of these signaling networks in the development and progression of colorectal cancer

Candidate Homo sapiens genes, from OCR of the figure and alias matching: IGF2, ERBB2, ERBB4, IRS2, GRB2, APC, FASN, MTOR, BAD, CTNNB1, AXIN1, MDM2, ATM, TGFBR1, SMO, TGFBR2, MST1, SUFU, SMAD2, SMAD3, FADD, LATS2, LATS1, GLI1, SMAD4, GLI2, CASP3, MYC, TCF7
